Automatic matches of the figure's words to Homo sapiens gene names (unchecked): TP53, MDM2, CDK4, CDK2
Automatic matches of the figure's words to Mus musculus gene names (unchecked): Mdm2, ras, Cdk4, Cdk2, Cle

Caption: FGFR axis, Ras-Raf-MEK and TP53 relationship to CDK4/6; FGFR results in activation of PI3K, Ras-Raf-MEK, STAT which increases cyclin D1, thereby promoting progression through the cell cycle. The Ras-Raf-MEK pathway is needed for inactivation of tumor suppressor TP53 pathway. In addition, MDM2 also regulates p53 by proteasomal degradation. However, when the tumor suppressor, p53, is active it allows for activation of p21 which regulates the cell cycle via CDK4/6 and CDK2 causing cell cycle arrest. RTK, receptor tyrosine kinase.
Paper: Novel Therapeutic Strategies for CDK4/6 Inhibitors in Metastatic Castrate-Resistant Prostate Cancer. Adam M Kase, et al. Onco Targets Ther. 2020;13:10499-10513. PMC7576355, F5
Pathway figure: FGFR axis, Ras-Raf-MEK and TP53 relationship to CDK4/6; FGFR results in activation of PI3K, Ras-Raf-MEK, STAT which increases cyclin D1, thereby promoting progression through the cell cycle
